Pyridoxal 5'-phosphate salvage in Klebsiella pneumoniae subsp. pneumoniae (strain ATCC 700721 / MGH 78578)

Class: Cofactor metabolism

Sub-pathway: pyridoxal 5'-phosphate from pyridoxamine 5'-phosphate
Step 1 of 1: Pyridoxine/pyridoxamine 5'-phosphate oxidase, gene pdxH (KPN78578_19460), UniProt A6T9Y6, EC 1.4.3.5
  pyridoxamine 5'-phosphate + O2 + H2O = pyridoxal 5'-phosphate + H2O2 + NH4(+) [RHEA:15817]
  pyridoxine 5'-phosphate + O2 = pyridoxal 5'-phosphate + H2O2 [RHEA:15149]
  Cofactors: FMN
  Function: Catalyzes the oxidation of either pyridoxine 5'-phosphate (PNP) or pyridoxamine 5'-phosphate (PMP) into pyridoxal 5'-phosphate (PLP).
  Evidence for the pathway: by sequence model

Sub-pathway: pyridoxal 5'-phosphate from pyridoxine 5'-phosphate
Step 1 of 1: Pyridoxine/pyridoxamine 5'-phosphate oxidase, gene pdxH (KPN78578_19460), UniProt A6T9Y6, EC 1.4.3.5
  pyridoxamine 5'-phosphate + O2 + H2O = pyridoxal 5'-phosphate + H2O2 + NH4(+) [RHEA:15817]
  pyridoxine 5'-phosphate + O2 = pyridoxal 5'-phosphate + H2O2 [RHEA:15149]
  Cofactors: FMN
  Evidence for the pathway: by sequence model
